Hypothetical scheme of molecular and cellular events in the cochleae of aging Tg-B1 mice leading to accelerated hearing loss
Down-regulation of AMPK signaling pathway rescues hearing loss in TFB1 transgenic mice and delays age-related hearing loss. Jingjing Zhao, et al. Aging (Albany NY). 2020 Apr 15;12(7):5590-5611. PMC7185105, Figure 9

Hypothetical scheme of molecular and cellular events in the cochleae of aging Tg-B1 mice leading to accelerated hearing loss. The aberrant activation of AMPK induces the ROS-AMPK-Bcl2 apoptotic pathway in cochleae, resulting in the increased sensory hair cell loss and SGN death. The “scissor” in the figure represents the knockouts of the AMPK pathway. The conjectured downregulation of AMPK could attenuate the apoptotic signaling and ROS accumulation in auditory cells, which accounts for rescue of hearing loss in Tg-B1 mice.

Possible Homo sapiens genes, matched automatically to the figure's text: MTOR, ULK1, BECN1
